Organism: Homo sapiens

Complexes listed under this subunit:
- [this subunit] x2, CD226 x2 [PDB; PDB:6o3o]

Subunit: PVR